Pathway figure: A theoretical example of what the informatics tools may look like that will make nutrigenomics and metabolomics accessible to nutrition scientists and clinicians
Paper: Nutrigenomics and metabolomics will change clinical nutrition and public health practice: insights from studies on dietary requirements for choline. Steven H Zeisel. Am J Clin Nutr. ;86(3):542-548. PMC2430757, F2
Candidate Homo sapiens genes, from OCR of the figure and alias matching: PAEP

Caption: A theoretical example of what the informatics tools may look like that will make nutrigenomics and metabolomics accessible to nutrition scientists and clinicians. After appropriate statistical tests and filtering, data from nutrigenomic, epigenetic, and metabolomic platforms can be overlaid on the metabolic map that we are familiar with. By selecting an area of the metabolic map, the user can zoom in on the region and see a presentation of changes in metabolite concentrations, enzyme activities, and perhaps flux rates with color coding to indicate direction of change. Information on changes in DNA expression (E), gene methylation (M), and gene SNPs also can be presented by using similar color coding. By selecting the metabolite, enzyme, or gene box, an investigator would be able to examine the exact values and variances and perhaps even to examine the raw data. Another level of the informatics program would summarize all of the related changes by pathway and present information on false discovery and significant difference statistics. Finally, a summary of appropriate diet recommendations would be presented.
